CTS and As4S4 on the differentiation of DNT cells
CD3+CD4−CD8− T cells: a new potential therapeutic target in treating autoimmune diseases. Xin Li, et al. Front Immunol. 2025;16(NA). PMC12510931, F4

Effects of CTS and As4S4 on the differentiation of DNT cells. (A) CTS, which is isolated from Salvia miltiorrhiza Bunge (Danshen), can inhibit the proliferation of DNT cells by blocking the phosphorylation of STAT3 to reduce the expression of Bcl-xL and Bcl-2. (B) As4S4, derived from Realgar, can trigger Fas-mediated apoptosis of DNT cells by activating the Caspase8/Caspase 3 pathway. CTS, Cryptotanshinone; As4S4, Tetra-arsenic Tetra-sulfide

Automatic matches of the figure's words to Homo sapiens gene names (unchecked): STAT3, FAS, FADD, CASP8, CASP3
